Alpha-N-acetylgalactosaminidase (gene NAGA, UniProt P83127, HMDBP13601); also called Alpha-galactosidase B

Organism: Bos indicus
EC: 3.2.1.49
Specific function: Removes terminal alpha-N-acetylgalactosamine residues from glycolipids and glycopeptides. Required for the breakdown of glycolipids.

Reactions:
Water + IV3GalNAca-Gb4Cer = N-Acetyl-b-D-galactosamine + Globoside (experimental data; R05966)

Associated metabolites:
Hapten

Gene Ontology:
Biological process: glycolipid catabolic process; carbohydrate catabolic process
Cellular component: lysosome
Molecular function: alpha-N-acetylgalactosaminidase activity

References:
PMID 12405451